Organism: Streptomyces griseus subsp. griseus NBRC 13350
Source: RegPrecise 3
Regulator type: Transcription factor
Size: 1 genes in 1 operons
Method: comparative genomics reconstruction; positions are relative to the first gene's start codon

Regulated operons:
Operon PF01810
  Site: ATTGCACC-(1)-AGTGCAAT-(7)-ATTGAACC at -132 (score 11.1)
  PF01810 (SGR_1613): Lysine-type exporter protein (LYSE/YGGA)

Regulon: PdxQ3 regulon
Biological process: Pyridoxine/pyridoxal homeostasis
Regulator family: GntR/MocR
Regulator locus tag: SGR_1612
Regulog: PdxQ3 - Streptomycetaceae
